# hsa-miR-1262

Organism: Homo sapiens
Source: DIANA-TarBase

Experimentally supported targets (1):
- SLC2A1 (solute carrier family 2 member 1)
